Ubiquinol oxidase subunit 2 (cyoA, b0432, UniProt P0ABJ1); also called Cytochrome o subunit 2, Cytochrome o ubiquinol oxidase subunit 2, Ubiquinol oxidase chain B, Oxidase BO(3) subunit 2, Ubiquinol oxidase polypeptide II

Organism: Escherichia coli K-12 MG1655
Location: Cell inner membrane; Multi-pass membrane protein
General function: Involved in cytochrome bo3 ubiquinol oxidase activity
Specific function: Cytochrome o terminal oxidase complex is the component of the aerobic respiratory chain of E.coli that predominates when cells are grown at high aeration

Metabolites:
Hydrogen ion; Oxygen; Ubiquinol-1; Ubiquinol-7; Ubiquinol-8; Ubiquinol-9; Ubiquinone-1; Ubiquinone-8; Water

Gene Ontology:
Component: cell part; integral to membrane; intrinsic to membrane; membrane; membrane part
Function: binding; catalytic activity; cation binding; copper ion binding; cytochrome bo3 ubiquinol oxidase activity; cytochrome o ubiquinol oxidase activity; cytochrome-c oxidase activity; electron carrier activity; heme binding; heme-copper terminal oxidase activity; ion binding; iron ion binding; metal ion binding; oxidoreductase activity; oxidoreductase activity, acting on diphenols and related substances as donors; oxidoreductase activity, acting on diphenols and related substances as donors, oxygen as acceptor; transition metal ion binding
Process: cellular metabolic process; electron transport chain; generation of precursor metabolites and energy; metabolic process; oxidation reduction; respiratory electron transport chain

References:
PMID 11017202, PMID 9278503, PMID 2165491, PMID 2162835, PMID 2168206, PMID 15919996, PMID 16738553, PMID 8231804, PMID 2162837, PMID 1322173, PMID 16079137, PMID 8618822